Data on one enzyme class from the literature (BRENDA) (part 3 of 6)
Reaction: a C21-steroid + [reduced NADPH-hemoprotein reductase] + O2 = a 17alpha-hydroxy-C21-steroid + [oxidized NADPH-hemoprotein reductase] + H2O

Hu, Q.; Negri, M.; Jahn-Hoffmann, K.; Zhuang, Y.; Olgen, S.; Bartels, M.; Mueller-Vieira, U.; Lauterbach, T.; Hartmann, R.W. Synthesis, biological evaluation, and molecular modeling studies of methylene imidazole substituted biaryls as inhibitors of human 17alpha-hydroxylase-17,20-lyase (CYP17)--part II: Core rigidification and influence of substituents at the methylene bridge (2008), Bioorg. Med. Chem., 16, 7715-7727.
Organisms: Homo sapiens
IC50: 0.000072 mM for abiraterone; 0.000099 mM for 7-(1-(1H-imidazol-1-yl)ethyl)-9H-fluoren-2-ol; 0.000112 mM for 1-((9H-fluoren-2-yl)ethyl)-1H-imidazole; 0.000118 mM for 2-(1-(1H-imidazol-1-yl)ethyl)-7-fluoro-9H-carbazole; 0.000168 mM for 1-[1-(7-fluoro-9H-fluoren-2-yl)-ethyl]-1H-imidazole; 0.000282 mM for 2-(1-imidazol-1-yl-ethyl)-9H-carbazole; 0.0003 mM for 1-(1-biphenyl-4-yl-pentyl)-1H-imidazole; 0.00031 mM for 1-(1-biphenyl-4-yl-2-methyl-propyl)-1H-imidazole; 0.000345 mM for 1-[1-(4'-fluoro-biphenyl-4-yl)-propyl]-1H-imidazole; 0.000375 mM for 4'-(1H -imidazol-1-yl-propyl)-biphenyl-4-ol; 0.000388 mM for 1-((9H-fluoren-2-yl)methyl)-1H-imidazole; 0.00045 mM for 1-(1-biphenyl-4-yl-propyl)-1H-imidazole; 0.00046 mM for 1-(1-biphenyl-4-yl-2,2-dimethyl-propyl)-1H-imidazole; 0.00058 mM for 1-(1-biphenyl-4-yl-butyl)-1H-imidazole; 0.000756 mM for 1-(3-chloro-1-(4'-fluorobiphenyl-4-yl)propyl)-1H-imidazole; 0.00078 mM for 1-(1-biphenyl-4-yl-2-phenyl-ethyl)-1H-imidazole; 0.00079 mM for 1-(1-biphenyl-4-yl-2-phenyl-methyl)-1H-imidazole; 0.00105 mM for 1-(1-biphenyl-4-yl-cyclohexyl-methyl)-1H-imidazole; 0.0013 mM for 1-(3-(4'-fluorobiphenyl-4-yl)pentan-3-yl)-1H-imidazole; 0.0014 mM for 1-(1-(biphenyl-4-yl)allyl)-1H-imidazole; 0.0017 mM for [4'-(1H-imidazol-1-yl-propyl)-biphenyl-4-yl]-carbamic acid tert-butyl ester; 0.002 mM for 1-(1-(4'-ethylbiphenyl-4-yl)propyl)-1H-imidazole; 0.0021 mM for 1-(1-biphenyl-4-yl-3-methyl-butyl)-1H-imidazole; 0.0022 mM for 4-[4'-(1H-imidazol-1-yl-propyl)-biphenyl-4-yl]-morpholine; 0.0023 mM for 1-(bis-biphenyl-4-yl-methyl)-1H-imidazole; 0.00278 mM for ketoconazole; 0.0031 mM for 1-(1-(4'-(methylsulfanyl)biphenyl-4-yl)propyl)-1H-imidazole; 0.0038 mM for 1-(2-(4'-fluorobiphenyl-4-yl)propan-2-yl)-1H-imidazole; 0.005 mM for 1-((4'-(trifluoromethyl)biphenyl-4-yl)methyl)-1H-imidazole; 0.005 mM for 1-(1-(4'-(trifluoromethoxy)biphenyl-4-yl)propyl)-1H-imidazole; 0.005 mM for 4'-(1-(1H-imidazol-1-yl)propyl)biphenyl-4-carbonitrile; 0.005 mM for 1-(1-(4'-methylbiphenyl-4-yl)propyl)-1H-imidazole; 0.005 mM for diethyl-[4'-(1H-imidazol-1-yl-propyl)-biphenyl-4-yl]-amine; 0.005 mM for N-[4'-(1H-imidazol-1-yl-propyl)-biphenyl-4-yl]-acetamide; 0.005 mM for 3-(4'-fluorobiphenyl-4-yl)-3-(1H-imidazol-1-yl)propan-1-ol; 0.005 mM for 1-(1-(4'-fluorobiphenyl-4-yl)allyl)-1H-imidazole; 0.005 mM for [4'-(1H-imidazol-1-yl-propyl)-biphenyl-4-yl]-dimethylamine
Source tissue: prostate cancer cell
Cloning: expression in Escherichia coli cells; gene CYp17, expression in Escherichia coli, coexpression with human cytochrome P450 reductase
Application: medicine (CYP17 inhibitors are synthesized for the potential treatment of prostate cancer)

Du, J.; Liang, X.; Zeng, H.; Shu, Y.; Yao, S.; Zhu, B.; Zhuang, G. Effect of small interfering RNAs of cytochrome P450 17alpha-hydroxylase/17,20-lyase (CYP17) on androgen biosynthesis in theca cells (2008), Cell Biol. Int., 32, 469-472.
Organisms: Homo sapiens
Natural substrates and products: pregnenolone + AH2 + O2 -> 17alpha-hydroxypregnenolone + A + H2O (17,20-lyase activity); progesterone + [reduced NADPH-hemoprotein reductase] + O2 -> 17alpha-hydroxyprogesterone + [oxidized NADPH-hemoprotein reductase] + H2O (17,20-lyase activity)
Inhibitors (-): siRNA (siRNA targeting the CYP17 gene)
Function: metabolism (the enzyme is important in adrogene biosynthesis)
Expression: down-regulated (RNAi effectively reduces the expression of exogenous CYP17 in HeLa cells by up to 50%. The CYP17 mRNA and androstenedione production of theca cells are slightly, but not significantly, reduced when compared with non-specific siRNA)
Source tissue: HeLa cell; ovarian follicle; theca cell (polycystic ovary syndrome, PCOS, theca cell); theca cell (androgen-secreting, from females with polycystic ovary syndrome undergoing hysterectomy or ovarian wedge resection)
Variants: downregulation of CYP17 by siRNA in HeLa cells
Cloning: gene CYP17, expression in HeLa cells
Application: medicine (the vital role of CYP17 in androgen biosynthesis makes it a potential molecular target for gene therapetutic strategy)

Tian, Q.; Zhang, Y.; Lu, Z. Partial 17alpha-hydroxylase/17,20-lyase deficiency-clinical report of five Chinese 46,XX cases (2008), Gynecol. Endocrinol., 24, 362-367.
Organisms: Homo sapiens
Natural substrates and products: pregnenolone + AH2 + O2 -> 17alpha-hydroxypregnenolone + A + H2O (17,20-lyase activity); progesterone + [reduced NADPH-hemoprotein reductase] + O2 -> 17alpha-hydroxyprogesterone + [oxidized NADPH-hemoprotein reductase] + H2O (17,20-lyase activity)
Source tissue: adrenal cortex; gonad
Molecular weight: 57000 Da
Application: medicine (partial 17alpha-hydroxylase/17,20-lyase deficiency is a very rare form of congenital adrenal hyperplasia)

Bruno, R.D.; Gover, T.D.; Burger, A.M.; Brodie, A.M.; Njar, V.C. 17alpha-Hydroxylase/17,20 lyase inhibitor VN/124-1 inhibits growth of androgen-independent prostate cancer cells via induction of the endoplasmic reticulum stress response (2008), Mol. Cancer Ther., 7, 2828-2836.
Organisms: Homo sapiens
Inhibitors (-): ketoconazole (unspecific inhibitor); VN/124-1 (a 17alpha-hydroxylase/17,20 lyase inhibitor, is cytotoxic in prostate cancer cells and synergistically induces endoplasmic reticulum stress, mechanism, overview)
Function: physiological function (the enzyme catalyzes two sequential and necessary reactions in the production of androgens)
Source tissue: DU-145 cell; PC-3 cell
Application: drug development (the enzyme is a target for drug development in treatment of prostate cancer, in which androgens play a pivotal role, overview)

Shackleton, C.H.; Neres, M.S.; Hughes, B.A.; Stewart, P.M.; Kater, C.E. 17-Hydroxylase/C17,20-lyase (CYP17) is not the enzyme responsible for side-chain cleavage of cortisol and its metabolites (2008), Steroids, 73, 652-656.
Organisms: Homo sapiens
Substrates and products: CYP17 does not perform side-chain cleavage of cortisol and its metabolites, e.g. 11-oxo-etiocholanolone and 11beta-hydroxyetiocholanolone
Variants: complete 17-hydroxylase deficiency, 17HD, does not play a role in C19 steroid metabolism, but cortisol-treated 17HD patients cannot produce androstenedione, phenotype, overview

Pinto-Bazurco Mendieta, M.; Negri, M.; Hu, Q.; Hille, U.; Jagusch, C.; Jahn-Hoffmann, K.; Mueller-Vieira, U.; Schmidt, D.; Lauterbach, T.; Hartmann, R. CYP17 inhibitors. Annulations of additional rings in methylene imidazole substituted biphenyls: Synthesis, biological evaluation and molecular modelling (2008), Arch. Pharm., 341, 547-609.
Organisms: Homo sapiens
Inhibitors (-): (4-(benzo[b]thiophen-5-yl)phenyl)methanol (2% inhibition at 200 nM and 39% inhibition at 0.002 mM); 1-((4-(2,3-dihydrobenzo[b][1,4]dioxin-6-yl)phenyl)-methyl)-1H-imidazole (19% inhibition at 200 nM and 74% inhibition at 0.002 mM); 1-(1-(4-(benzo[b]thiophen-5-yl)phenyl)propyl)-1H-imidazole (21% inhibition at 200 nM and 75% inhibition at 0.002 mM); 1-(1-(4-(naphthalen-2-yl)phenyl)propyl)-1H-imidazole; 1-(3-(4-(6-(tert-butyldimethylsilyloxy)naphthalen-2-yl)phenyl)pentan-3-yl)-1H-imidazole; 1-(4-(6-methoxynaphthalen-2-yl)phenyl)propan-1-ol (7% inhibition at 200 nM and 43% inhibition at 0.002 mM); 1-(4-(benzofuran-5-yl)benzyl)-1H-imidazole (no inhibition at 200 nM and 21% inhibition at 0.002 mM); 4-(8-(1-(1H-imidazol-1-yl)propyl)quinolin-5-yl)phenol (17% inhibition at 200 nM and 71% inhibition at 0.002 mM); 4-(benzo[b]thiophen-5-yl)benzaldehyde (7% inhibition at 200 nM and 40% inhibition at 0.002 mM); 5-(4-(1-(1H-imidazol-1-yl)propyl)phenyl)-1H-indole (5% inhibition at 200 nM and 27% inhibition at 0.002 mM); 5-(4-(1H-imidazol-1-ylmethyl)phenyl)-1H-indole (5% inhibition at 200 nM and 39% inhibition at 0.002 mM); 6-(4-(1H-imidazol-1-ylmethyl)phenyl)benzo[d]thiazole (no inhibition at 200 nM and 17% inhibition at 0.002 mM); 6-(4-(3-(1H-imidazol-1-yl)pentan-3-yl)phenyl)naphthalen-2-ol (16% inhibition at 200 nM and 74% inhibition at 0.002 mM); abiraterone; ketoconazole (is a weak inhibitor of CYP17, 29% inhibition at 0.0002 mM); CYP17 inhibitory activities, docking and molecular modelling of inhibitors, overview
IC50: 0.667 mM for 1-(1-(4-(benzo[b]thiophen-5-yl)phenyl)propyl)-1H-imidazole
Function: metabolism (CYP17 is the key enzyme for the biosynthesis of androgens)
Cloning: CYP17, expression in Escherichia coli, co-expression with NADPH-P450 reductase
Application: drug development (the enzyme is a target for inhibitor design)

Ahmed, S.; Shahid, I.; Dhanani, S.; Owen, C.P. Synthesis and biochemical evaluation of a range of sulfonated derivatives of 4-hydroxybenzyl imidazole as highly potent inhibitors of rat testicular 17alpha-hydroxylase/17,20-lyase (P-450(17alpha)) (2009), Bioorg. Med. Chem. Lett., 19, 4698-4701.
Organisms: Homo sapiens
Natural substrates and products: progesterone + 2 NADPH + 2 H+ + 2 O2 -> androstenedione + acetate + 2 NADP+ + 2 H2O (reaction via 17alpha-hydroxyprogesterone)
Cofactors: NADPH
Inhibitors (-): 1-(4-chlorobenzyl)-1H-imidazole; 1-(4-fluorobenzyl)-1H-imidazole; 1-(4-methylbenzyl)-1H-imidazole; 1-(4-nitrobenzyl)-1H-imidazole; 1-[4-(1H-imidazol-1-ylmethyl)phenyl]methanimine; 4-(1H-imidazol-1-ylmethyl)phenyl 4-(trifluoromethyl)benzenesulfonate; 4-(1H-imidazol-1-ylmethyl)phenyl 4-bromobenzenesulfonate; 4-(1H-imidazol-1-ylmethyl)phenyl 4-chlorobenzenesulfonate; 4-(1H-imidazol-1-ylmethyl)phenyl 4-fluorobenzenesulfonate; 4-(1H-imidazol-1-ylmethyl)phenyl 4-iodobenzenesulfonate; 4-(1H-imidazol-1-ylmethyl)phenyl 4-methoxybenzenesulfonate; 4-(1H-imidazol-1-ylmethyl)phenyl 4-methylbenzenesulfonate; 4-(1H-imidazol-1-ylmethyl)phenyl 4-nitrobenzenesulfonate; 4-(1H-imidazol-1-ylmethyl)phenyl benzenesulfonate; 4-hydroxybenzyl imidazole; abiraterone; ketoconazole

Turan, S.; Bereket, A.; Guran, T.; Akcay, T.; Papari-Zareei, M.; Auchus, R.J. Puberty in a case with novel 17-hydroxylase mutation and the putative role of estrogen in development of pubic hair (2009), Eur. J. Endocrinol., 160, 325-330.
Organisms: Homo sapiens
Variants: R239Q (naturally occuring mutation leading to loss of function of CYP17A1 and to enzyme deficiency resulting in failure in synthesizing cortisol, andrenal androgens, and gonadal steroids, phenotype, detailed overview)
Cloning: CYP17A1, DNA and amino acid sequence determination and analysis, expression of mutant R239Q in HEK-293 cells

Hille, U.E.; Hu, Q.; Vock, C.; Negri, M.; Bartels, M.; Mueller-Vieira, U.; Lauterbach, T.; Hartmann, R.W. Novel CYP17 inhibitors: synthesis, biological evaluation, structure-activity relationships and modelling of methoxy- and hydroxy-substituted methyleneimidazolyl biphenyls (2009), Eur. J. Med. Chem., 44, 2765-2775.
Organisms: Homo sapiens
Natural substrates and products: CYP17 is the cytochrome b5 modulated key enzyme for the biosynthesis of androgens, catalyzing the 17alpha-hydroxylation of pregnenolone and progesterone and the subsequent cleavage of the C 20,21-acetyl group to yield the corresponding androgens dehydroepiandrosterone and androstendione; pregnenolone + ferrocytochrome b5 + O2 -> ?; progesterone + ferrocytochrome b5 + O2 -> ?
Cofactors: ferrocytochrome b5
Inhibitors (-): 1-[1-(3',4'-dimethoxy-biphenyl-4-yl)-propyl]-1H-imidazole; 1-[1-(3'-methoxy-biphenyl-4-yl)-ethyl]-1H-imidazole; 1-[1-(3'-methoxy-biphenyl-4-yl)-propyl]-1H-imidazole; 1-[1-(4'-ethoxy-biphenyl-4-yl)-propyl]-1H-imidazole; 1-[1-(4'-methoxy-biphenyl-4-yl)-ethyl]-1H-imidazole; 1-[1-(4'-methoxy-biphenyl-4-yl)-propyl]-1H-imidazole; 3'-fluoro-4'-(1-imidazol-1-yl-propyl)-biphenyl-3,4-diol; 3'-fluoro-4'-(1-imidazol-1-yl-propyl)-biphenyl-4-ol; 3-chloro-4'-(1-imidazol-1-yl-propyl)-biphenyl-4-ol; 4'-(1-imidazol-1-yl-propyl)-3,5-dimethyl-biphenyl-4-ol; 4'-(1-imidazol-1-yl-propyl)-3-methyl-biphenyl-4-ol; 4'-(1-imidazol-1-yl-propyl)-biphenyl-3,4-diol; 4'-(1-imidazol-1-yl-propyl)-biphenyl-3,5-diol; 4'-(1-imidazol-1-yl-propyl)-biphenyl-3-ol; 4'-(1-imidazol-1-yl-propyl)-biphenyl-4-ol; abiraterone; ketoconazole (unspecific inhibitor); inhibitor design and synthesis via Suzuki-cross-coupling, Grignard reaction and CDI-assisted SNt-reaction with imidazole, overview
IC50: 0.000052 mM for 3'-fluoro-4'-(1-imidazol-1-yl-propyl)-biphenyl-3,4-diol; 0.000072 mM for abiraterone; 0.00009 mM for 3'-fluoro-4'-(1-imidazol-1-yl-propyl)-biphenyl-4-ol; 0.000152 mM for 4'-(1-imidazol-1-yl-propyl)-biphenyl-3,4-diol; 0.000164 mM for 4'-(1-imidazol-1-yl-propyl)-biphenyl-3-ol; 0.000188 mM for 1-[1-(3'-methoxy-biphenyl-4-yl)-propyl]-1H-imidazole; 0.000195 mM for 4'-(1-imidazol-1-yl-propyl)-biphenyl-3,5-diol; 0.000217 mM for 3-chloro-4'-(1-imidazol-1-yl-propyl)-biphenyl-4-ol; 0.000231 mM for 4'-(1-imidazol-1-yl-propyl)-biphenyl-4-ol; 0.000261 mM for 4'-(1-imidazol-1-yl-propyl)-3-methyl-biphenyl-4-ol; 0.000379 mM for 4'-(1-imidazol-1-yl-propyl)-3,5-dimethyl-biphenyl-4-ol; 0.00278 mM for ketoconazole
Function: metabolism (CYP17 catalyzes the last step in androgen biosynthesis)
Source tissue: adrenal gland; testis
Cloning: CYP17, expression in Escherichia coli, co-expression with NADPH-P450 reductase
Application: drug development (CYP17 is a target for inhibitor design as a target in treatment of prostate cancer)

Chen, C.F.; Wen, H.S.; Wang, Z.P.; He, F.; Zhang, J.R.; Chen, X.Y.; Jin, G.X.; Shi, B.; Shi, D.; Yang, Y.P.; Li, J.F.; Qi, B.X.; Li, N. Cloning and expression of P450c17-I (17alpha-hydroxylase/17,20-lyase) in brain and ovary during gonad development in Cynoglossus semilaevis (2010), Fish Physiol. Biochem., 36, 1001-1012.
Organisms: Cynoglossus semilaevis
Function: physiological function (17alpha-hydroxylase/17,20-lyase is a critical enzyme in the production of androgens and estrogens in vertebrates)
Source tissue: brain (expression in ovary during gonad development); gill; head kidney (low expression level); intestine; kidney; semi-quantitative RT-PCR analysis of spatial expression; ovary (expression in ovary during gonad development); spleen; stomach
Cloning: gene CYP17A1, DNA and amino acid sequence determination and analysis, sequence comparisons and phylogenetic tree, semi-quantitative RT-PCR analysis of spatial expression

Dhir, V.; Reisch, N.; Bleicken, C.M.; Lebl, J.; Kamrath, C.; Schwarz, H.P.; Groetzinger, J.; Sippell, W.G.; Riepe, F.G.; Arlt, W.; Krone, N. Steroid 17alpha-hydroxylase deficiency: functional characterization of four mutations (A174E, V178D, R440C, L465P) in the CYP17A1 gene (2009), J. Clin. Endocrinol. Metab., 94, 3058-3064.
Organisms: Homo sapiens
Natural substrates and products: pregnenolone + AH2 + O2 -> 17alpha-hydroxypregnenolone + A + H2O
Cofactors: NADPH
KM: 0.00055 mM for pregnenolone
Function: malfunction (natural mutations causing CYP17A1 deficiency, i.e. 17OHD, a rare form of congenital adrenal hyperplasia)
Localisation: microsome
Variants: A174E/K388X (naturally occuring mutation leading to CYP17A1 deficiency and adrenal hyperplasia, phenotype, overview); L465P (naturally occuring mutation leading to CYP17A1 deficiency and adrenal hyperplasia, phenotype, overview); V178D/R440C (naturally occuring mutation leading to CYP17A1 deficiency and adrenal hyperplasia, phenotype, overview)
Cloning: gene CYP17A1, genotyping

Pinto-Bazurco Mendieta, M.A.; Negri, M.; Jagusch, C.; Mueller-Vieira, U.; Lauterbach, T.; Hartmann, R.W. Synthesis, biological evaluation, and molecular modeling of abiraterone analogues: novel CYP17 inhibitors for the treatment of prostate cancer (2008), J. Med. Chem., 51, 5009-5018.
Organisms: Homo sapiens
Inhibitors (-): 2-fluoro-4-(5-(pyridin-4-yl)-5,6,7,8-tetrahydronaphthalen-2-yl)phenol hydrobromide; 2-fluoro-4-(5-(pyridin-4-yl)-7,8-dihydronaphthalen-2-yl)phenol hydrobromide; 3-(5-(4-fluorophenyl)-2,3-dihydro-1H-inden-1-yl)pyridine hydrochloride; 3-(5-(4-fluorophenyl)-3H-inden-1-yl)pyridine hydrochloride; 4-(5-(4-fluorophenyl)-2,3-dihydro-1H-inden-1-yl)pyridine hydrochloride; 4-(5-(4-fluorophenyl)-3H-inden-1-yl)pyridine hydrochloride; 4-(5-(4-methoxyphenyl)-3H-inden-1-yl)pyridine hydrochloride; 4-(5-(pyridin-4-yl)-5,6,7,8-tetrahydronaphthalen-2-yl)benzene-1,2-diol hydrobromide; 4-(5-(pyridin-4-yl)-7,8-dihydronaphthalen-2-yl)benzene-1,2-diol hydrobromide; 4-(6-(3,4-difluorophenyl)-1,2,3,4-tetrahydronaphthalen-1-yl)pyridine hydrochloride; 4-(6-(3,4-difluorophenyl)-3,4-dihydronaphthalen-1-yl)pyridine hydrochloride; 4-(6-(4-fluorophenyl)-1,2,3,4-tetrahydronaphthalen-1-yl)pyridine hydrochloride; 4-(6-(4-fluorophenyl)-3,4-dihydronaphthalen-1-yl)pyridine hydrochloride; 5-(3-fluoro-4-methoxyphenyl)-1-(pyridin-4-yl)-2,3-dihydro-1H-inden-1-ol; 5-(4-fluorophenyl)-1-(pyridin-3-yl)-2,3-dihydro-1H-inden-1-ol; 5-(4-fluorophenyl)-1-(pyridin-4-yl)-2,3-dihydro-1H-inden-1-ol; 5-(4-methoxyphenyl)-1-(pyridin-4-yl)-2,3-dihydro-1H-inden-1-ol; 6-(3,4-difluorophenyl)-1-(pyridin-4-yl)-1,2,3,4-tetrahydronaphthalen-1-ol; 6-(3-fluoro-4-methoxyphenyl)-1-(pyridin-4-yl)-1,2,3,4-tetrahydronaphthalen-1-ol; 6-(4-fluorophenyl)-1-(pyridin-4-yl)-1,2,3,4-tetrahydronaphthalen-1-ol; abiraterone; ketoconazole; inhibition design, synthesis, and molecular modelling, overview
IC50: 0.000064 mM for 2-fluoro-4-(5-(pyridin-4-yl)-5,6,7,8-tetrahydronaphthalen-2-yl)phenol hydrobromide; 0.000072 mM for abiraterone; 0.000144 mM for 4-(5-(pyridin-4-yl)-5,6,7,8-tetrahydronaphthalen-2-yl)benzene-1,2-diol hydrobromide; 0.000163 mM for 4-(6-(4-fluorophenyl)-1,2,3,4-tetrahydronaphthalen-1-yl)pyridine hydrochloride; 0.000188 mM for 2-fluoro-4-(5-(pyridin-4-yl)-7,8-dihydronaphthalen-2-yl)phenol hydrobromide; 0.000233 mM for 4-(5-(4-fluorophenyl)-2,3-dihydro-1H-inden-1-yl)pyridine hydrochloride; 0.000307 mM for 4-(5-(pyridin-4-yl)-7,8-dihydronaphthalen-2-yl)benzene-1,2-diol hydrobromide; 0.000333 mM for 5-(4-fluorophenyl)-1-(pyridin-4-yl)-2,3-dihydro-1H-inden-1-ol; 0.000423 mM for 6-(3,4-difluorophenyl)-1-(pyridin-4-yl)-1,2,3,4-tetrahydronaphthalen-1-ol; 0.000587 mM for 6-(4-fluorophenyl)-1-(pyridin-4-yl)-1,2,3,4-tetrahydronaphthalen-1-ol; 0.00122 mM for 4-(6-(3,4-difluorophenyl)-1,2,3,4-tetrahydronaphthalen-1-yl)pyridine hydrochloride; 0.00235 mM for 3-(5-(4-fluorophenyl)-3H-inden-1-yl)pyridine hydrochloride; 0.00378 mM for ketoconazole; 0.005 mM for 6-(3-fluoro-4-methoxyphenyl)-1-(pyridin-4-yl)-1,2,3,4-tetrahydronaphthalen-1-ol (above); 0.005 mM for 4-(5-(4-methoxyphenyl)-3H-inden-1-yl)pyridine hydrochloride (above); 0.005 mM for 4-(6-(3,4-difluorophenyl)-3,4-dihydronaphthalen-1-yl)pyridine hydrochloride (above); 0.005 mM for 4-(6-(4-fluorophenyl)-3,4-dihydronaphthalen-1-yl)pyridine hydrochloride (above); 0.01 mM for 5-(3-fluoro-4-methoxyphenyl)-1-(pyridin-4-yl)-2,3-dihydro-1H-inden-1-ol (above); 0.02 mM for 5-(4-fluorophenyl)-1-(pyridin-3-yl)-2,3-dihydro-1H-inden-1-ol (above); 0.02 mM for 5-(4-methoxyphenyl)-1-(pyridin-4-yl)-2,3-dihydro-1H-inden-1-ol (above); 0.02 mM for 4-(5-(4-fluorophenyl)-3H-inden-1-yl)pyridine hydrochloride (above); 0.02 mM for 3-(5-(4-fluorophenyl)-2,3-dihydro-1H-inden-1-yl)pyridine hydrochloride (above)
Source tissue: prostate cancer cell
Cloning: gene CYP17, coexpression in Escherichia coli with human NADPH-P450 reductase

Ogishima, T.; Mitani, F.; Suematsu, M. Cytochrome P-450(17alpha) in beta-cells of rat pancreas and its local steroidogenesis (2008), J. Steroid Biochem. Mol. Biol., 111, 80-86.
Organisms: Rattus norvegicus
Natural substrates and products: CYP17 existence coincide with that of insulin and demarcated those of glucagon and somatostatin; progesterone + [reduced NADPH-hemoprotein reductase] + O2 -> 17alpha-hydroxyprogesterone + [oxidized NADPH-hemoprotein reductase] + H2O
Cofactors: NADPH (dependent on)
Inhibitors (-): inhibition with anti-P-450 reductase or limitation of NADPH preferentially reduce the lyase activity
Function: metabolism (Cyp17 is important in the metabolism of androgens, overview)
Localisation: microsome
Source tissue: Langerhans cell; immunohistochemic enzyme localization analysis, overview; pancreas (islets of Langerhans); pancreatic beta cell
pH optimum: 7.5 (assay at)
Temperature optimum: 25 °C (assay at)
Purification: native enzyme partially from pancreatic cell microsomes

Sakurai, N.; Maruo, K.; Haraguchi, S.; Uno, Y.; Oshima, Y.; Tsutsui, K.; Matsuda, Y.; Do Rego, J.L.; Pelletier, G.; Vaudry, H.; Nakamura, M. Immunohistochemical detection and biological activities of CYP17 (P450c17) in the indifferent gonad of the frog Rana rugosa (2008), J. Steroid Biochem. Mol. Biol., 112, 5-12.
Organisms: Glandirana rugosa
Natural substrates and products: progesterone + 2 AH2 + 2 O2 -> androstenedione + acetate + 2 A + 2 H2O (via 17alpha-hydroxyprogesterone)
Inhibitors (-): ketoconazole
Source tissue: cell culture; embryo; gonad (n somatic cells of the indifferent gonad of males and in the interstitial cell of the testis. CYP17 expression is higher in the indifferent gonad during sex differentiation in male than in female tadpoles of Rana rugosa, overview); immunohistochemic analysis of enzyme localization, overview; tadpole; testis (intestitial cells)
pH optimum: 7.5 (assay at)
Temperature optimum: 25 °C (assay at)
Cloning: CYP17, real-time RT-PCR expression analysis

Sreenivasulu, G.; Senthilkumaran, B. A role for cytochrome P450 17alpha-hydroxylase/c17-20 lyase during shift in steroidogenesis occurring in ovarian follicles prior to oocyte maturation (2009), J. Steroid Biochem. Mol. Biol., 115, 77-85.
Organisms: Clarias gariepinus
Substrates and products: P450c17 is an enzyme type that lacks lyase activity; products: (not stated); progesterone + 2 NADPH + 2 H+ + 2 O2 -> androstenedione + acetate + 2 NADP+ + 2 H2O
Cofactors: NADPH
Function: physiological function cytochromeP450 17alpha-hydroxylase/c17-20 lyase is one of the key enzymes involved in the steroidogenic shift that occurs prior to oocyte maturation in teleosts
Expression: p450c17 expression and ratio of lyase to hydroxylase is high in preparatory and pre-spawning phases of ovary and low in spawning phase. Expression of p450c17 correlates well with testicular recrudescence with maximum expression in preparatory and spawning phases. Neither protein expression nor lyase/hydroxylase activity change significantly during hCG-induced oocyte maturation, while in vitro and in vivo though mRNA levels increase (up-regulated)
Source tissue: brain; gill; gonad; heart; interstitial cell; intestine; kidney; tissue- and developmental stage-dependent expression patterns, overview. p450c17 expression and ratio of lyase to hydroxylase is high in preparatory and pre-spawning phases of ovary and low in spawning phase. Expression of p450c17 correlats well with testicular recrudescence with maximum expression in preparatory and spawning phases. Neither protein expression nor lyase/hydroxylase activity change significantly during hCG-induced oocyte maturation, while in vitro and in vivo though mRNA levels increase; muscle; oocyte; ovarian follicle; ovary; spermatocyte testicular; spleen; testis
Temperature optimum: 37 assay at
Cloning: gene p450c17, cDNA from ovary, DNA and amino acid sequence determination and analysis, phylogenetic tree, transient expression in COS-7 cells, overexpression in Escherichia coli
pH Optimum: 7.4 assay at

Katsumata, N.; Ogawa, E.; Fujiwara, I.; Fujikura, K. Novel CYP17A1 mutation in a Japanese patient with combined 17alpha-hydroxylase/17,20-lyase deficiency (2009), Metab. Clin. Exp., 59, 275-278.
Organisms: Homo sapiens
Natural substrates and products: progesterone + AH2 + O2 -> 17alpha-hydroxyprogesterone + A + H2O
Variants: H373L (the replacement causes complete loss of both 17alpha-hydroxylase and 17,20-lyase activities with a defect in heme binding due to a global alteration of P450c17 structure. The mutation is combined with another mutation, a deletion of codon 53 or 54 encoding Phe, TTC, in exon 1, DELTAF54, on a maternal allele. Both mutations together partially abolish both 17alpha-hydroxylase and 17,20-lyase activities. Enzyme deficiency causes clitoromegaly, phenotype, overview); H373N (the substitution results in markedly reduced production of 17alpha-hydroxyprogesterone at 0.2% of the wild-type P450c17 and no production of androstenedione)
Cloning: gene CYP17A1, DNA and amino acid sequence determination and analysis of wild-type and mutant enzymes, overview

Li, Y.; Liang, X.; Wei, L.; Xiong, Y.; Yang, X.; Shi, H.; Yang, Z. Study of RNA interference inhibiting rat ovarian androgen biosynthesis by depressing 17alpha-hydroxylase/17, 20-lyase activity in vivo (2009), Reprod. Biol. Endocrinol., 7, 73-80.
Organisms: Rattus norvegicus
Natural substrates and products: the enzyme is involved in androstenedione production
Function: metabolism (CYP17 is the key enzyme in androgen biosynthesis pathway)
Expression: down-regulated (three CYP17-targeting lentivirus shRNAs, targeting different sites of CYP17, are constructed and synthesized, that all have a silencing effect on CYP17 mRNA and protein, which leads to a decline of all the levels of androstenedione, 17-hydroxyprogesterone and testosterone to a certain degree, but progesterone levels decline significantly)
Source tissue: adrenal gland; ovarian theca-interstitial cell; ovary
Cloning: gene CYP17, expression analysis

Ivanyi, Z.; Woelfling, J.; Goerbe, T.; Szecsi, M.; Wittmann, T.; Schneider, G. Synthesis of regioisomeric 17beta-N-phenylpyrazolyl steroid derivatives and their inhibitory effect on 17alpha-hydroxylase/C(17,20)-lyase (2010), Steroids, 75, 450-456.
Organisms: Rattus norvegicus
Inhibitors (-): 17beta-(1-p-chlorophenyl-3-pyrazolyl)androst-4-en-3-one; 17beta-(1-p-chlorophenyl-3-pyrazolyl)androst-5-en-3beta-ol; 17beta-(1-p-chlorophenyl-5-pyrazolyl)androst-4-en-3-one; 17beta-(1-p-chlorophenyl-5-pyrazolyl)androst-5-en-3beta-ol; 17beta-(1-p-cyanophenyl-3-pyrazolyl)androst-4-en-3-one; 17beta-(1-p-cyanophenyl-3-pyrazolyl)androst-5-en-3beta-ol; 17beta-(1-p-cyanophenyl-5-pyrazolyl)androst-4-en-3-one; 17beta-(1-p-cyanophenyl-5-pyrazolyl)androst-5-en-3beta-ol; 17beta-(1-p-methoxyphenyl-3-pyrazolyl)androst-4-en-3-one; 17beta-(1-p-methoxyphenyl-3-pyrazolyl)androst-5-en-3beta-ol; 17beta-(1-p-methoxyphenyl-5-pyrazolyl)androst-4-en-3-one; 17beta-(1-p-methoxyphenyl-5-pyrazolyl)androst-5-en-3beta-ol; 17beta-(1-p-tolyl-3-pyrazolyl)androst-4-en-3-one; 17beta-(1-p-tolyl-5-pyrazolyl)androst-4-en-3-one; 17beta-(1-p-tolylphenyl-3-pyrazolyl)androst-5-en-3beta-ol; 17beta-(1-p-tolylphenyl-5-pyrazolyl)androst-5-en-3beta-ol; 17beta-(1-phenyl-3-pyrazolyl)androst-4-en-3-one; 17beta-(1-phenyl-3-pyrazolyl)androst-5-en-3beta-ol; 17beta-(1-phenyl-5-pyrazolyl)androst-4-en-3-one; 17beta-(1-phenyl-5-pyrazolyl)androst-5-en-3beta-ol; inhibitory effects of synthesized 3beta-hydroxy-17beta-exo-heterocyclic steroids and the corresponding DELTA4-3-ketosteroids on the testicular C17,20-lyase activity are analyzed by an in vitro radioligand incubation technique, overview
IC50: 0.022 mM for 17beta-(1-p-cyanophenyl-3-pyrazolyl)androst-4-en-3-one (pH and temperature not specified in the publication); 0.059 mM for 17beta-(1-phenyl-5-pyrazolyl)androst-4-en-3-one (pH and temperature not specified in the publication)
Source tissue: testis

Gilep, A.A.; Sushko, T.A.; Usanov, S.A. At the crossroads of steroid hormone biosynthesis: the role, substrate specificity and evolutionary development of CYP17 (2011), Biochim. Biophys. Acta, 1814, 200-209.
Organisms: Homo sapiens, Cavia porcellus, Mus musculus, Rattus norvegicus, Sus scrofa, Bos taurus, Ovis aries, Felis catus, Capra hircus, Equus caballus, Bison bison, Papio sp., Pan troglodytes
Function: evolution (the CYP17 enzymes from various species have 46-98% sequence homology, depending on the evolutionary distance between the organisms. Enzymes from different mammalian species show relatively high homology of amino acid sequences, but have different types of activity and different requirements for cytochrome b5) [Cavia porcellus, Mus musculus, Rattus norvegicus, Sus scrofa, Bos taurus, Ovis aries, Felis catus, Capra hircus, Equus caballus, Bison bison, Papio sp., Pan troglodytes, Homo sapiens]; malfunction (mutations resulting in only the 17,20-lyase deficiency are located either in the putative substrate-binding region of CYP17A1 or in the region responsible for interaction with cytochrome b5) [Homo sapiens]; metabolism (CYP17 catalyzes the 17alpha-hydroxylation reaction of delta4-C21 steroids (progesterone derivatives) and delta5-C21 steroids (pregnenolone derivatives) aswell as the 17,20-lyase reaction producing C19-steroids, a key branch point in steroid hormone biosynthesis. Depending on CYP17 activity, the steroid hormone biosynthesis pathway is directed to either the formation of mineralocorticoids and glucocorticoids or sex hormones) [Homo sapiens]; metabolism (CYP17-dependent alternative steroids biosynthesis, overview) [Cavia porcellus, Mus musculus, Rattus norvegicus, Sus scrofa, Bos taurus, Ovis aries, Felis catus, Capra hircus, Equus caballus, Bison bison, Papio sp., Pan troglodytes, Homo sapiens]; the following factors contribute to the regulation of CYP17 activities: 1. the ratio of NADPH-cytochrome P450 reductase to CYP17, i.e. the rate of delivery of reducing equivalents to the P450, 2. the presence of cytochrome b5 either as an allosteric effector or as an electron donor, 3. phosphorylation of the CYP17 protein, which affects its stability and activity, and 4. retention of the intermediate, 17-OHP5 or 17-OHP4, in the active site of CYP17, which facilitates the 17,20-lyase reaction. Expression level of CYP17A1 in adrenals is regulated by ACTH and by gonadotropic hormone in the testis and ovaries [Cavia porcellus, Mus musculus, Rattus norvegicus, Sus scrofa, Bos taurus, Ovis aries, Felis catus, Capra hircus, Equus caballus, Bison bison, Papio sp., Pan troglodytes, Homo sapiens]; physiological function (CYP17A1 catalyzes the 17alpha-hydroxylase and 17,20-lyase reactions using various C21-steroids as substrates, overview) [Cavia porcellus, Mus musculus, Rattus norvegicus, Sus scrofa, Bos taurus, Ovis aries, Felis catus, Capra hircus, Equus caballus, Bison bison, Papio sp., Pan troglodytes, Homo sapiens]
Expression: the expression level of CYP17A1 in adrenals is regulated by ACTH and by gonadotropic hormone in the testis and ovaries. At least three factors, NF1, SF1 and SF3, control the expression level of human CYP17A1 in adrenals. Regions of the CYP17A1 gene responsible for binding transcriptional factors are: nt -107 to -85 and nt -178 to -152 for NF1-1C, nt -227 to -184 for SF1 and SF3 [Homo sapiens]

Owen, C.P.; Shahid, I.; Lee, W.Y.; Ahmed, S. Synthesis and biochemical evaluation of a range of (4-substituted phenyl)sulfonate derivatives of 4-hydroxybenzyl imidazole-based compounds as potent inhibitors of 17alpha-hydroxylase/17,20-lyase (P45017alpha) derived from rat testicular microsomes (2010), Bioorg. Med. Chem. Lett., 20, 5345-5348.
Organisms: Rattus norvegicus
Natural substrates and products: progesterone + AH2 + O2 -> 17alpha-hydroxyprogesterone + A + H2O
Substrates and products: both hydroxylation and C-C-bond cleavage steps require NADPH and oxygen
Cofactors: NADPH (required)
Inhibitors (-): 1-(4-iodobenzyl)-1H-imidazole; 1-benzyl-1H-imidazole; 1-[4-(4-[[2-(2,4-dichlorophenyl)-2-(1H-imidazol-1-ylmethyl)-1,3-dioxolan-4-yl]methoxy]phenyl)piperazin-1-yl]ethanone; 4-(1H-imidazol-1-ylmethyl)phenol; 4-(1H-imidazol-1-ylmethyl)phenyl 4-(trifluoromethyl)benzenesulfonate; 4-(1H-imidazol-1-ylmethyl)phenyl 4-butylbenzenesulfonate; 4-(1H-imidazol-1-ylmethyl)phenyl 4-ethylbenzenesulfonate; 4-(1H-imidazol-1-ylmethyl)phenyl 4-fluorobenzenesulfonate; 4-(1H-imidazol-1-ylmethyl)phenyl 4-pentylbenzenesulfonate; 4-(1H-imidazol-1-ylmethyl)phenyl 4-propylbenzenesulfonate; 4-(1H-imidazol-1-ylmethyl)phenyl biphenyl-4-sulfonate; 4-hydroxybenzyl imidazole; 4-iodobenzyl imidazole; abiraterone acetate; benzyl imidazole; ketoconazole; synthesis and inhibitory activity of a range of 4-substituted phenylsulfonate derivatives of 4-hydroxybenzyl imidazole against the two components of 17alpha-hydroxylase/17,20-lyase, namely, 17alpha-hydroxylase and 17,20-lyase, overview; toluene-4-sulfonic acid 4-imidazol-1-ylmethyl-phenyl ester
IC50: 0.00001 mM for 4-(1H-imidazol-1-ylmethyl)phenyl biphenyl-4-sulfonate (IC50 against 17,20-lyase activity, pH and temperature not specified in the publication); 0.00001 mM for 4-(1H-imidazol-1-ylmethyl)phenyl biphenyl-4-sulfonate (inhibition of 17alpha-hydroxylase activity, pH not specified in the publication, temperature not specified in the publication); 0.000014 mM for 4-(1H-imidazol-1-ylmethyl)phenyl 4-fluorobenzenesulfonate (IC50 against 17,20-lyase activity, pH and temperature not specified in the publication); 0.000014 mM for 4-(1H-imidazol-1-ylmethyl)phenyl 4-fluorobenzenesulfonate (inhibition of 17alpha-hydroxylase activity, pH not specified in the publication, temperature not specified in the publication); 0.00002 mM for 4-(1H-imidazol-1-ylmethyl)phenyl 4-ethylbenzenesulfonate (IC50 against 17,20-lyase activity, pH and temperature not specified in the publication); 0.00002 mM for 4-(1H-imidazol-1-ylmethyl)phenyl 4-ethylbenzenesulfonate (inhibition of 17alpha-hydroxylase activity, pH not specified in the publication, temperature not specified in the publication); 0.00003 mM for toluene-4-sulfonic acid 4-imidazol-1-ylmethyl-phenyl ester (IC50 against 17,20-lyase activity, pH and temperature not specified in the publication); 0.00003 mM for 4-(1H-imidazol-1-ylmethyl)phenyl 4-propylbenzenesulfonate (IC50 against 17,20-lyase activity, pH and temperature not specified in the publication); 0.00003 mM for toluene-4-sulfonic acid 4-imidazol-1-ylmethyl-phenyl ester (inhibition of 17alpha-hydroxylase activity, pH not specified in the publication, temperature not specified in the publication); 0.00003 mM for 4-(1H-imidazol-1-ylmethyl)phenyl 4-propylbenzenesulfonate (inhibition of 17alpha-hydroxylase activity, pH not specified in the publication, temperature not specified in the publication); 0.000034 mM for 4-(1H-imidazol-1-ylmethyl)phenyl 4-(trifluoromethyl)benzenesulfonate (IC50 against 17,20-lyase activity, pH and temperature not specified in the publication); 0.000034 mM for 4-(1H-imidazol-1-ylmethyl)phenyl 4-(trifluoromethyl)benzenesulfonate (inhibition of 17alpha-hydroxylase activity, pH not specified in the publication, temperature not specified in the publication); 0.00004 mM for 4-(1H-imidazol-1-ylmethyl)phenyl 4-butylbenzenesulfonate (IC50 against 17,20-lyase activity, pH and temperature not specified in the publication); 0.00004 mM for toluene-4-sulfonic acid 4-imidazol-1-ylmethyl-phenyl ester (IC50 against 17alpha-hydroxylase activity, pH and temperature not specified in the publication); 0.00004 mM for toluene-4-sulfonic acid 4-imidazol-1-ylmethyl-phenyl ester (inhibition of 17,20-lyase activity, pH not specified in the publication, temperature not specified in the publication); 0.00004 mM for 4-(1H-imidazol-1-ylmethyl)phenyl 4-butylbenzenesulfonate (inhibition of 17alpha-hydroxylase activity, pH not specified in the publication, temperature not specified in the publication); 0.00007 mM for 4-(1H-imidazol-1-ylmethyl)phenyl 4-butylbenzenesulfonate (IC50 against 17alpha-hydroxylase activity, pH and temperature not specified in the publication); 0.00007 mM for 4-(1H-imidazol-1-ylmethyl)phenyl 4-butylbenzenesulfonate (inhibition of 17,20-lyase activity, pH not specified in the publication, temperature not specified in the publication); 0.0001 mM for 4-(1H-imidazol-1-ylmethyl)phenyl biphenyl-4-sulfonate (IC50 against 17alpha-hydroxylase activity, pH and temperature not specified in the publication); 0.0001 mM for 4-(1H-imidazol-1-ylmethyl)phenyl biphenyl-4-sulfonate (inhibition of 17,20-lyase activity, pH not specified in the publication, temperature not specified in the publication); 0.00011 mM for 4-(1H-imidazol-1-ylmethyl)phenyl 4-ethylbenzenesulfonate (IC50 against 17alpha-hydroxylase activity, pH and temperature not specified in the publication); 0.00011 mM for 4-(1H-imidazol-1-ylmethyl)phenyl 4-ethylbenzenesulfonate (inhibition of 17,20-lyase activity, pH not specified in the publication, temperature not specified in the publication)

Enzyme: EC 1.14.14.19: steroid 17alpha-monooxygenase.
Hu 2008, Names used: 17alpha-hydroxylase-17,20-lyase; CYP17
Du 2008, Protein: gene CYP17
Du 2008, Names used: 17alpha-hydroxylase/17,20-lyase; CYP17; cytochrome P450 17alpha-hydroxylase/17,20-lyase
Tian 2008, Names used: 17alpha-hydroxylase/17,20-lyase; CYP17; cytochrome P450 17alpha-hydroxylase; P45017alpha
Bruno 2008, Names used: 17alpha-hydroxylase/17,20 lyase; CYP17
Shackleton 2008, Names used: 17-hydroxylase/C17,20-lyase; CYP17
Pinto-Bazurco Mendieta 2008a, Names used: 17alpha-hydroxylase-17,20-lyase; CYP17
Ahmed 2009, Names used: 17alpha-hydroxylase; 17alpha-hydroxylase/17,20-lyase; 17alpha-OHase; P450-17alpha
Turan 2009, Names used: 17-hydroxylase/17,20-lyase; 17OHD; CYP17A1
Hille 2009, Names used: 17alpha-hydroxylase-17,20-lyase; CYP17
Chen 2010, Protein: cyp17I (B2D2I4) (gene CYP17A1)
Chen 2010, Names used: 17alpha-hydroxylase/17,20-lyase; CYP17A1; P450c17-I
Dhir 2009, Protein: gene CYP17A1
Dhir 2009, Names used: CYP17A1; P450c17; steroid 17alpha-hydroxylase
Pinto-Bazurco Mendieta 2008b, Names used: CYP17; cytochrome P450 17alpha-hydroxylase-17,20-lyase
Ogishima 2008, Protein: male sprague-dawley rats
Ogishima 2008, Names used: cytochrome P-45017alpha
Sakurai 2008, Protein: CYP17A1 (A6P663)
Sakurai 2008, Names used: CYP17; cytochromeP450 17alpha-hydroxylase/C17-20 lyase; P450c17
Sreenivasulu 2009, Protein: C7B608 (air-breathing catfish, gene p450c17)
Sreenivasulu 2009, Names used: cytochrome P450 17alpha-hydroxylase/c17-20 lyase; P450c17
Katsumata 2009, Names used: 17alpha-hydroxylase/17,20-lyase; CYP17A1
Li 2009, Protein: female Sprague-Dawley rats, gene CYP17
Li 2009, Names used: 17alpha-hydroxylase/17,20-lyase
Ivanyi 2010, Names used: 17alpha-hydroxylase/C(17,20)-lyase